Organism: Bacillus subtilis 168
Source: SubtiWiki

Genes in order:
1. yokI (BSU_21580): LXG toxin, DNase
2. yokJ (BSU_21570): antitoxin
3. yokK (BSU_21560): unknown
4. yokL (BSU_21550): unknown

Repressed by: abrB

Operon: yokI to yokL operon
